Organism: Homo sapiens

Complexes listed under this subunit:
[this subunit] x4 [PDB; PDB:1zbu, PDB:1zbh]

Subunit: ERI1